MNXR155277: CDP-choline: diacylglycerol choline phosphotransferase (16:0/18:1(9Z))

Reaction: Phosphatidylcholine(16:0/18:1(9Z)) (MNXM1093721) + CMP (MNXM1103302) = CDP-choline (MNXM1103046) + 1,2-Diacyl-sn-glycerol (1-hexadecanoyl,2-(9Z)-octadecenoyl, 16:0/18:1(9Z)) (MNXM145574)
Not balanced or not checked.
Compounds:
- Phosphatidylcholine(16:0/18:1(9Z)) (MNXM1093721; biggM:pc1601819Z)
- CMP (MNXM1103302; chebi:60377), C9H12N3O8P, charge -2, SMILES NC1=NC(=O)N([C@@H]2O[C@H](COP(=O)([O-])[O-])[C@@H](O)[C@H]2O)C=C1
- CDP-choline (MNXM1103046; chebi:58779), C14H25N4O11P2, charge -1, SMILES C[N+](C)(C)CCOP(=O)([O-])OP(=O)([O-])OC[C@H]1O[C@@H](N2C=CC(N)=NC2=O)[C@H](O)[C@@H]1O
- 1,2-Diacyl-sn-glycerol (1-hexadecanoyl,2-(9Z)-octadecenoyl, 16:0/18:1(9Z)) (MNXM145574; biggM:12dgr1601819Z)

The same reaction in each source database:
- BiGG CHOPT_PALM_OLE_c (CDP-choline: diacylglycerol choline phosphotransferase (16:0/18:1(9Z))): CMP C9H12N3O8P + H+ + Phosphatidylcholine(16:0/18:1(9Z)) = CDPcholine C14H25N4O11P2 + 1,2-Diacyl-sn-glycerol (1-hexadecanoyl,2-(9Z)-octadecenoyl, 16:0/18:1(9Z))
